D-Alanine metabolism in Escherichia coli
Subsystem of Escherichia_coli_MG1655_HMOs (BioModels MODEL2405300001), a genome-scale metabolic model of Escherichia coli. It holds 2 reactions and 6 genes.
The model assigns no subsystems; reactions are grouped by the KEGG pathway of their KEGG reaction, so a group may be only a fragment of its pathway.

1. Alanine racemase (ALAR), EC 5.1.1.1
   L-Alanine <=> D-Alanine  (cytosol)
   Genes: NP_415708.1 or NP_417426.1 or NP_418477.1

2. D-alanine-D-alanine ligase (reversible) (ALAALAr), EC 6.3.2.4
   2 D-Alanine + ATP <=> ADP + D-Alanyl-D-alanine + H+ + Phosphate  (cytosol)
   Genes: NP_414634.1 or NP_414635.1 or NP_414915.1